SFK1 (SGD:S000001534)
Organism: Saccharomyces cerevisiae S288C
Type: Gene Ontology causal activity model

Annotated activities:
- SFK1 acts in negative regulation of phospholipid translocation [mutant phenotype: PMID 29540528]
- SFK1 acts in actin cytoskeleton organization [genetic interaction: PMID 12015967]
- SFK1 acts in vacuole organization [genetic interaction: PMID 12015967]
- SFK1 has no recorded molecular function [no data found: GO_REF:0000015]
Other statements:
- SFK1 (located in cell periphery) [high throughput direct assay: PMID 26928762]
- SFK1 (located in plasma membrane) [direct assay: PMID 12015967]